Mitotic Metaphase/Anaphase Transition
Signed pathway graph from Reactome. Organism: Homo sapiens.

- PLK1 activates or gives rise to (+) Cohesin Complex with Phosphorylated SA2 and Scc1 Subunits; FBXO5
- Cohesin Complex with a phosphorylated SA2 Subunit activates or gives rise to (+) Cohesin Complex with Phosphorylated SA2 and Scc1 Subunits

Genes (2): FBXO5, PLK1